Curated chemical-gene interactions, Comparative Toxicogenomics Database
Organism: Homo sapiens

Interactions in context:
- the compound inhibits the reaction [SLC22A2 protein results in increased uptake of 4-(4-dimethylaminostyryl)-1-methylpyridinium] (PMID 21599003)

Compound: proxymetacaine (MeSH C005717)
